LexA regulon
Shewanella denitrificans OS217, RegPrecise 3

Biological process: SOS response
Effector: DNA damage
Regulator family: LexA
Regulator locus tag: Sden_3515
Regulog: LexA - Shewanellaceae
Regulator type: Transcription factor
Regulation mode: repressor
Size: 15 genes in 10 operons
Method: comparative genomics reconstruction; positions are relative to the first gene's start codon

Regulated operons:
- recN. Sites: TACTGTATAAAAAACCAGTG at -71 (score 5.4); TACTGTTTATCAATACAGTG at -49 (score 5.6). Genes: recN (Sden_1151): DNA repair protein RecN.
- recA. Site: TACTGTATGATTATACAGTA at -203 (score 5.8). Genes: recA (Sden_1208): Recombinase A.
- lexA-sulA. Sites: TACTGTATATAATGACAGTC at -45 (score 5.1); CACTGTATAAAAAGACAGGA at -26 (score 5.1). Genes: lexA (Sden_3515): SOS-response repressor and protease LexA (EC 3.4.21.88); sulA (Sden_3516): Cell division inhibitor sulA.
- dinG-SO1818-SO1817. Site: CACTGTTATTATGTACAGCA at -52 (score 5.4). Genes: dinG (Sden_2429): ATP-dependent helicase DinG/Rad3; SO1818 (Sden_2430): protein of unknown function DUF81; SO1817 (Sden_2431): Primosomal replication protein N prime-like protein.
- topB. Site: CACTGTAATTACATACAGTG at -41 (score 5.6). Genes: topB (Sden_2400): DNA topoisomerase III (EC 5.99.1.2).
- yebG-yebR. Site: CACTGTATATAAAAACAGTA at -31 (score 6). Genes: yebG (Sden_1719): SOS regulon DNA damage-inducible protein; yebR (Sden_1720): COG1956, GAF domain-containing protein.
- dinB. Site: CACTGTTTTTTTATACAGTA at -52 (score 5.8). Genes: dinB (Sden_1185): DNA polymerase IV (EC 2.7.7.7).
- recG. Site: ATATGTATAAATTTACAGTG at -36 (score 4.8). Genes: recG (Sden_3476): ATP-dependent DNA helicase RecG (EC 3.6.1.-).
- umuD-umuC. Site: TACTGTATATAATTACAGTG at -29 (score 6). Genes: umuD (Sden_3236): DNA polymerase V, subunit UmuD; umuC (Sden_3235): DNA polymerase V, subunit UmuC.
- xerC. Site: AACTGTATATAAACACAGTG at -39 (score 5.3). Genes: xerC (Sden_1131): Integron integrase IntI2.
